MNXR154768: RXN-13456

Reaction: N-acetylglutaminylglutamine amide (MNXM1093421) + L-glutamate (MNXM741173) = N-acetylglutaminylglutamine (MNXM1093422) + L-glutamine (MNXM37)
Not balanced or not checked.
Compounds:
- N-acetylglutaminylglutamine amide (MNXM1093421; biggM:nagg)
- L-glutamate (MNXM741173; chebi:29985), C5H8NO4, charge -1, SMILES [NH3+][C@@H](CCC(=O)[O-])C(=O)[O-]
- N-acetylglutaminylglutamine (MNXM1093422; biggM:naggn)
- L-glutamine (MNXM37; chebi:58359), C5H10N2O3, charge 0, SMILES NC(=O)CC[C@H]([NH3+])C(=O)[O-]

The same reaction in each source database:
- BiGG ASNO (RXN-13456): L-Glutamine + N-acetylglutaminylglutamine = L-Glutamate + N-acetylglutaminylglutamine amide
